MNXR135033: reaction in the MetaNetX namespace

Reaction: L-Selenocysteinyl-tRNA(Ser) (MNXM12062) = Protein (MNXM733324)
Not balanced or not checked.
Compounds:
- L-Selenocysteinyl-tRNA(Ser) (MNXM12062; seedM:cpd12668)
- Protein (MNXM733324; seedM:cpd11463)

The same reaction in each source database:
- ModelSEED rxn05789: Protein = L-Selenocysteinyl-tRNA(Ser)
